# Clocortolone acetate (USAN)
KEGG drug D03541

Properties
* Formula: C24H30ClFO5
* Exact mass: 452.1766
* Mol weight: 452.94

Efficacy
* Anti-inflammatory, Glucocorticoid receptor agonist

Targets
* NR3C1 (GR)

Pathways of the targets
* Neuroactive ligand-receptor interaction (hsa04080)

Class
* Anti-inflammatory
* DG01955  Corticosteroid
* DG02068  Glucocorticoid

Classification
* Anatomical Therapeutic Chemical (ATC) classification > D DERMATOLOGICALS > D07 CORTICOSTEROIDS, DERMATOLOGICAL PREPARATIONS > D07A CORTICOSTEROIDS, PLAIN > D07AB Corticosteroids, moderately potent (group II) > D07AB21 Clocortolone
* Drug groups > Anti-inflammatory > DG01955  Corticosteroid > DG02068  Glucocorticoid > DG00416  Clocortolone
* Target-based classification of drugs > Nuclear receptors > Estrogen like receptors > 3-Ketosteroid receptor > NR3C1 (GR)

Comment
* ATC code: D07AB21
* Chemical structure group: DG00416
* Product (DG00416): D02287<US>

Cross-references
* CAS: 4258-85-9
* PubChem: 17397669
* LigandBox: D03541
* NIKKAJI: J8.696G
